OptFlux repository model iCAC490: Purine metabolism
Organism: Clostridium acetobutylicum ATCC 824
37 reactions and 21 genes.

- ATP + AMP + 0.56 H+ → 2 ADP in the cytoplasm. ATP:AMP phosphotransferase (EC 2.7.4.3), encoded by CAC3112.
- Diphosphate + AMP + 0.39 H+ ⇌ 5-Phospho-alpha-D-ribose 1-diphosphate + Adenine in the cytoplasm. AMP:diphosphate phospho-D-ribosyltransferase (EC 2.4.2.7, 2.4.2.8), encoded by CAC2275|CAC3203.
- Diphosphate + 0.37 H+ + IMP ⇌ 5-Phospho-alpha-D-ribose 1-diphosphate + Hypoxanthine in the cytoplasm. IMP:diphosphate phospho-D-ribosyltransferase (EC 2.4.2.8), encoded by CAC3203.
- 5-Phospho-alpha-D-ribose 1-diphosphate + Guanine → Diphosphate + 0.37 H+ + GMP in the cytoplasm. GMP:diphosphate 5-phospho-alpha-D-ribosyltransferase (EC 2.4.2.7, 2.4.2.8, 2.4.2.22), encoded by CAC2275|CAC3203.
- ATP + 0.57 H+ + GMP ⇌ ADP + GDP in the cytoplasm. ATP:GMP phosphotransferase (EC 2.7.4.8), encoded by CAC1718.
- NADPH + 1.98 H+ + GMP → NADP+ + NH3 + IMP in the cytoplasm. inosine-5'-phosphate:NADP+ oxidoreductase (aminating) (EC 1.7.1.7), encoded by CAC3471.
- 0.14 H+ + 1-(5'-Phosphoribosyl)-5-formamido-4-imidazolecarboxamide ⇌ H2O + IMP in the cytoplasm. IMP 1,2-hydrolase (decyclizing) (EC 3.5.4.10), encoded by CAC1395.
- H2O + NAD+ + IMP → NADH + H+ + Xanthosine 5'-phosphate in the cytoplasm. IMP:NAD+ oxidoreductase (EC 1.1.1.205), encoded by CAC2701.
- 5-Phospho-alpha-D-ribose 1-diphosphate + Xanthine → Diphosphate + 0.28 H+ + Xanthosine 5'-phosphate in the cytoplasm. XMP:pyrophosphate phosphoribosyltransferase (EC 2.4.2.8, 2.4.2.22), encoded by CAC3203.
- Orthophosphate + Inosine ⇌ 0.33 H+ + Hypoxanthine + alpha-D-Ribose 1-phosphate in the cytoplasm. inosine:phosphate alpha-D-ribosyltransferase (EC 2.4.2.1, 2.4.2.15), encoded by CAC2064.
- Orthophosphate + Deoxyinosine ⇌ 0.26 H+ + Hypoxanthine + 2-Deoxy-D-ribose 1-phosphate in the cytoplasm. Deoxyinosine:orthophosphate ribosyltransferase (EC 2.4.2.1, 2.4.2.4), encoded by CAC2064.
- Orthophosphate + Deoxyguanosine ⇌ 0.26 H+ + Guanine + 2-Deoxy-D-ribose 1-phosphate in the cytoplasm. Deoxyguanosine:orthophosphate ribosyltransferase (EC 2.4.2.1, 2.4.2.4), encoded by CAC2064.
- H2O + 0.89 H+ + Guanine → NH3 + Xanthine in the cytoplasm. Guanine aminohydrolase (EC 3.5.4.3), encoded by CAC0282.
- Orthophosphate + Deoxyadenosine ⇌ 0.25 H+ + Adenine + 2-Deoxy-D-ribose 1-phosphate in the cytoplasm. Deoxyadenosine:orthophosphate ribosyltransferase (EC 2.4.2.1, 2.4.2.4), encoded by CAC2064.
- H2O + 0.95 H+ + Adenine → NH3 + Hypoxanthine in the cytoplasm. Adenine aminohydrolase (EC 3.5.4.2), encoded by CAC0887.
- 0.32 H+ + Adenine + alpha-D-Ribose 1-phosphate ⇌ Orthophosphate + Adenosine in the cytoplasm. Adenosine:phosphate alpha-D-ribosyltransferase (EC 2.4.2.1), encoded by CAC2064.
- H2O + 0.96 H+ + Adenosine → NH3 + Inosine in the cytoplasm. Adenosine aminohydrolase (EC 3.5.4.4), encoded by CAC3005.
- GDP + Phosphoenolpyruvate + 0.91 H+ → Pyruvate + GTP in the cytoplasm. GTP:pyruvate 2-O-phosphotransferase (EC 2.7.1.40), encoded by CAC0518|CAC1036.
- ATP + Thioredoxin → H2O + dATP + Thioredoxin disulfide in the cytoplasm. 2'-Deoxyadenosine 5'-triphosphate:oxydized-thioredoxin (EC 1.17.4.2), encoded by CAC0480|CAC1209.
- ADP + Thioredoxin → H2O + dADP + Thioredoxin disulfide in the cytoplasm. 2'-Deoxyadenosine 5'-diphosphate:oxidized-thioredoxin (EC 1.17.4.1), encoded by CAC1047|CAC3276|CAC3277.
- Phosphoenolpyruvate + 0.9 H+ + dADP → Pyruvate + dATP in the cytoplasm. dATP:pyruvate 2-O-phosphotransferase (EC 2.7.1.40), encoded by CAC0518|CAC1036.
- ATP + 0.56 H+ + dAMP ⇌ ADP + dADP in the cytoplasm. ATP:dAMP phosphotransferase (EC 2.7.4.3, 2.7.4.11), encoded by CAC3112.
- GDP + Thioredoxin → H2O + Thioredoxin disulfide + dGDP in the cytoplasm. 2'-Deoxyguanosine 5'-diphosphate:oxidized-thioredoxin (EC 1.17.4.1), encoded by CAC1047|CAC3276|CAC3277.
- Phosphoenolpyruvate + 0.91 H+ + dGDP → Pyruvate + dGTP in the cytoplasm. dGTP:pyruvate 2-O-phosphotransferase (EC 2.7.1.40), encoded by CAC0518|CAC1036.
- ATP + 0.57 H+ + dGMP ⇌ ADP + dGDP in the cytoplasm. ATP:dGMP phosphotransferase (EC 2.7.4.8, 2.7.4.12), encoded by CAC1718.
- GTP + Thioredoxin → H2O + dGTP + Thioredoxin disulfide in the cytoplasm. 2'-Deoxyguanosine 5'-triphosphate:oxydized-thioredoxin (EC 1.17.4.2), encoded by CAC0480|CAC1209.
- ATP + Glycine + 0.47 H+ + 5-Phosphoribosylamine ⇌ ADP + Orthophosphate + 5'-Phosphoribosylglycinamide in the cytoplasm. 5-Phospho-D-ribosylamine:glycine ligase (ADP-forming) (EC 6.3.4.13), encoded by CAC1396.
- 1.01 H+ + 1-(5-Phospho-D-ribosyl)-5-amino-4-imidazolecarboxylate ⇌ CO2 + Aminoimidazole ribotide in the cytoplasm. 1-(5-phospho-D-ribosyl)-5-amino-4-imidazolecarboxylate carboxy-lyase (EC 4.1.1.21), encoded by CAC1390.
- ATP + 2-(Formamido)-N1-(5'-phosphoribosyl)acetamidine ⇌ ADP + Orthophosphate + 0.52 H+ + Aminoimidazole ribotide in the cytoplasm. 2-(Formamido)-N1-(5-phosphoribosyl)acetamidine cyclo-ligase (EC 6.3.3.1), encoded by CAC1393.
- H2O + ATP + L-Glutamine + 5'-Phosphoribosyl-N-formylglycinamide ⇌ ADP + Orthophosphate + L-Glutamate + 1.54 H+ + 2-(Formamido)-N1-(5'-phosphoribosyl)acetamidine in the cytoplasm. 5'-Phosphoribosylformylglycinamide:L-glutamine amido-ligase (EC 6.3.5.3), encoded by CAC1655.
- ATP + L-Aspartate + 1-(5-Phospho-D-ribosyl)-5-amino-4-imidazolecarboxylate ⇌ ADP + Orthophosphate + 1.35 H+ + 1-(5-Phosphoribosyl)-4-(N-succinocarboxamide)-5-aminoimidazole + 1-(5'-Phosphoribosyl)-5-amino-4-(N-succinocarboxamide)-imidazole in the cytoplasm. 1-(5-Phosphoribosyl)-5-amino-4-carboxyimidazole:L-aspartate ligase (EC 6.3.2.6), encoded by CAC1391.
- 1.84 H+ + 1-(5-Phosphoribosyl)-4-(N-succinocarboxamide)-5-aminoimidazole + 1-(5'-Phosphoribosyl)-5-amino-4-(N-succinocarboxamide)-imidazole ⇌ Fumarate + 1-(5'-Phosphoribosyl)-5-amino-4-imidazolecarboxamide in the cytoplasm. 1-(5'-Phosphoribosyl)-5-amino-4-(N-succinocarboxamide)-imidazole (EC 4.3.2.2), encoded by CAC1821.
- ATP + Deoxyguanosine ⇌ ADP + 0.84 H+ + dGMP in the cytoplasm. ATP:deoxyguanosine 5'-phosphotransferase (EC 2.7.1.113), encoded by Unassigned.
- H2O + 0.32 H+ + dGMP → Orthophosphate + Deoxyguanosine in the cytoplasm. 2'-Deoxyguanosine 5'-monophosphate phosphohydrolase (EC 3.1.3.5), encoded by Unassigned.
- H2O + 0.32 H+ + dAMP → Orthophosphate + Deoxyadenosine in the cytoplasm. 2'-Deoxyadenosine 5'-monophosphate phosphohydrolase (EC 3.1.3.5), encoded by Unassigned.
- ATP + Deoxyadenosine → ADP + 0.85 H+ + dAMP in the cytoplasm. ATP:deoxyadenosine 5'-phosphotransferase (EC 2.7.1.76), encoded by Unassigned.
- H2O + 0.96 H+ + Deoxyadenosine ⇌ NH3 + Deoxyinosine in the cytoplasm. Deoxyadenosine aminohydrolase (EC 3.5.4.4), encoded by CAC3005.